Left side:
- hexadecanoyl-CoA [palmitoyl-CoA(4−)]: CHEBI:57379; formula C37H62N7O17P3S, charge -4; SMILES CCCCCCCCCCCCCCCC(=O)SCCNC(=O)CCNC(=O)[C@H](O)C(C)(C)COP(=O)([O-])OP(=O)([O-])OC[C@H]1O[C@@H](n2cnc3c(N)ncnc32)[C@H](O)[C@@H]1OP(=O)([O-])[O-]
- H2O [water]: CHEBI:15377; formula H2O, charge 0; SMILES O
Right side:
- S-hexadecanoyl-4'-phosphopantetheine [S-hexadecanoyl-4'-phosphopantetheine(2−)]: CHEBI:132018; formula C27H51N2O8PS, charge -2; SMILES CCCCCCCCCCCCCCCC(=O)SCCNC(=O)CCNC(=O)[C@H](O)C(C)(C)COP(=O)([O-])[O-]
- adenosine 3',5'-bisphosphate [adenosine 3',5'-bismonophosphate(4−)]: CHEBI:58343; formula C10H11N5O10P2, charge -4; SMILES Nc1ncnc2c1ncn2[C@@H]1O[C@H](COP(=O)([O-])[O-])[C@@H](OP(=O)([O-])[O-])[C@H]1O
- 2 x H(+) [hydron]: CHEBI:15378; formula H, charge 1; SMILES [H+]
Reaction SMILES (left to right): CCCCCCCCCCCCCCCC(=O)SCCNC(=O)CCNC(=O)[C@H](O)C(C)(C)COP(=O)([O-])OP(=O)([O-])OC[C@H]1O[C@@H](N2C=NC3=C2N=CN=C3N)[C@H](O)[C@@H]1OP(=O)([O-])[O-].[H]O[H]>>CCCCCCCCCCCCCCCC(=O)SCCNC(=O)CCNC(=O)[C@H](O)C(C)(C)COP(=O)([O-])[O-].NC1=NC=NC2=C1N=CN2[C@@H]1O[C@H](COP(=O)([O-])[O-])[C@@H](OP(=O)([O-])[O-])[C@H]1O.[H+].[H+]
Status: approved, chemically balanced.

Enzymes curated in Swiss-Prot (14 proteins, 11 organisms):
- Homo sapiens (Human): NUDT19, Acyl-coenzyme A diphosphatase NUDT19 (A8MXV4; physiological direction left-to-right; by similarity); FITM2, Acyl-coenzyme A diphosphatase FITM2 (Q8N6M3; physiological direction left-to-right; experimental; PMID:32915949)
- Mus musculus (Mouse): Nudt19, Acyl-coenzyme A diphosphatase NUDT19 (P11930; physiological direction left-to-right; experimental; PMID:16185196); Fitm2, Acyl-coenzyme A diphosphatase FITM2 (P59266; physiological direction left-to-right; by sequence model)
- Bos taurus (Bovine): FITM2, Acyl-coenzyme A diphosphatase FITM2 (A4IFN5; physiological direction left-to-right; by sequence model)
- Gallus gallus (Chicken): NUDT19, Acyl-coenzyme A diphosphatase NUDT19 (Q5ZL13; physiological direction left-to-right; by similarity)
- Mus caroli (Ryukyu mouse) (Ricefield mouse): Nudt19, Acyl-coenzyme A diphosphatase NUDT19 (Q7M0H3; physiological direction left-to-right; by similarity)
- Mus saxicola (Elliot's brown spiny mouse) (Rock-loving mouse): Nudt19, Acyl-coenzyme A diphosphatase NUDT19 (Q7M0H4; physiological direction left-to-right; by similarity)
- Rattus norvegicus (Rat): Nudt19, Acyl-coenzyme A diphosphatase NUDT19 (Q6AYD9; physiological direction left-to-right; by similarity)
- Saccharomyces cerevisiae (strain ATCC 204508 / S288c) (Baker's yeast): SCS3, Acyl-coenzyme A diphosphatase SCS3 (P53012; physiological direction left-to-right; by sequence model); YFT2, Acyl-coenzyme A diphosphatase YFT2 (Q06676; physiological direction left-to-right; by sequence model)
- Schizosaccharomyces pombe (strain 972 / ATCC 24843) (Fission yeast): fit1, Acyl-coenzyme A diphosphatase fit1 (Q9HGM4; physiological direction left-to-right; by sequence model)
- Sus scrofa (Pig): FITM2, Acyl-coenzyme A diphosphatase FITM2 (B2LYG4; physiological direction left-to-right; by sequence model)
- Xenopus laevis (African clawed frog): nudt19, Acyl-coenzyme A diphosphatase NUDT19 (Q5PQ50; physiological direction left-to-right; by similarity)

Literature: PMID:16185196, PMID:32915949, PMID:18799520

These participants make up RHEA:50032: hexadecanoyl-CoA + H2O = S-hexadecanoyl-4'-phosphopantetheine + adenosine 3',5'-bisphosphate + 2 H(+)
Gene Ontology function: GO:0010945 coenzyme A diphosphatase activity
Specific form of: an acyl-CoA + H2O = an acyl-4'-phosphopantetheine + adenosine 3',5'-bisphosphate + 2 H(+) (RHEA:50044)
